A KEGG ortholog group

Functional classification
KEGG Orthology (KO) > Brite Hierarchies > Protein families: genetic information processing > Membrane trafficking
Membrane trafficking > Endoplasmic reticulum (ER) - Golgi transport > Forward pathways > p24 family proteins

This ortholog is p24 family protein alpha.
KEGG ortholog K20346
Symbol: TMED4_9_11

Genes in model organisms
Homo sapiens (human): TMED4, TMED9
Mus musculus (house mouse): Tmed4, Tmed11, Tmed9
Drosophila melanogaster (fruit fly): eca, p24-2
Caenorhabditis elegans (nematode): tmed-12, tmed-4
Saccharomyces cerevisiae (budding yeast): ERP1, ERP6, ERP5
Rattus norvegicus (rat): Tmed4, Tmed9, Tmed11
Danio rerio (zebrafish): si:ch211-255i20.3, tmed4, tmed9
Schizosaccharomyces pombe (fission yeast): erp5

Cross-references
TC: 9.B.188

References
Emery G et al. Coupled transport of p24 family members. J Cell Sci 113 ( Pt 13):2507-16 (2000)
